SEED subsystem: Heme temp review

Functional roles, each with the reactions it catalyses.

Glutathione synthetase (EC 6.3.2.3)
  ATP + Glycine + gamma-Glutamylcysteine => ADP + Phosphate + GSH + H+ (rxn00351)
5-aminolevulinate synthase (EC 2.3.1.37)
  Glycine + H+ + Succinyl-CoA <=> CoA + CO2 + 5-Aminolevulinate (rxn00599)
Porphobilinogen synthase (EC 4.2.1.24)
  2 5-Aminolevulinate => 2 H2O + H+ + Porphobilinogen (rxn00029)
Porphobilinogen deaminase (EC 2.5.1.61)
  H2O + 4 Porphobilinogen => 4 NH3 + Hydroxymethylbilane (rxn00060)
Uroporphyrinogen-III synthase (EC 4.2.1.75)
  Hydroxymethylbilane <=> H2O + UroporphyrinogenIII (rxn02264)
Uroporphyrinogen III decarboxylase (EC 4.1.1.37)
  4 H+ + UroporphyrinogenIII => 4 CO2 + CoproporphyrinogenIII (rxn02288)
  4 H+ + UroporphyrinogenI => 4 CO2 + CoproporphyrinogenI (rxn03384)
Coproporphyrinogen III oxidase, aerobic (EC 1.3.3.3)
  O2 + 2 H+ + CoproporphyrinogenIII => 2 H2O + 2 CO2 + ProtoporphyrinogenIX (rxn02303)
Hypothetical radical SAM family enzyme in heat shock gene cluster, similarity with CPO of BS HemN-type
  O2 + 2 H+ + CoproporphyrinogenIII => 2 H2O + 2 CO2 + ProtoporphyrinogenIX (rxn02303)
Protoporphyrinogen IX oxidase, aerobic, HemY (EC 1.3.3.4)
  3 O2 + 2 ProtoporphyrinogenIX <=> 6 H2O + 2 Protoporphyrin (rxn02304)
Ferrochelatase, protoheme ferro-lyase (EC 4.99.1.1)
  Protoporphyrin + Fe+2 <=> Heme + 2 H+ (rxn00224)
Sirohydrochlorin ferrochelatase (EC 4.99.1.4)
  2 H+ + Siroheme <=> Sirohydrochlorin + Fe+2 (rxn02056)
Sirohydrochlorin cobaltochelatase (EC 4.99.1.3)
  Co2+ + Sirohydrochlorin <=> 2 H+ + Cobalt-precorrin 2 (rxn04045)
Glutamyl-tRNA reductase (EC 1.2.1.70)
  NADPH + H+ + L-Glutamyl-tRNA-Glu <=> NADP + L-Glutamate1-semialdehyde + tRNA-Glu (rxn06591)
Glutamate-1-semialdehyde aminotransferase (EC 5.4.3.8)
  5-Aminolevulinate <=> L-Glutamate1-semialdehyde (rxn01629)
Coproporphyrinogen III oxidase, oxygen-independent (EC 1.3.99.22)
  2 S-Adenosyl-L-methionine + CoproporphyrinogenIII <=> 2 CO2 + 2 L-Methionine + ProtoporphyrinogenIX + 2 5'-Deoxyadenosine (rxn04704)
Protoporphyrinogen IX oxidase, oxygen-independent, HemG (EC 1.3.-.-)
  3 Fumarate + ProtoporphyrinogenIX <=> 3 Succinate + Protoporphyrin (rxn09180)
Uroporphyrinogen-III methyltransferase (EC 2.1.1.107)
  S-Adenosyl-L-methionine + UroporphyrinogenIII <=> S-Adenosyl-homocysteine + H+ + Precorrin 1 (rxn05005)
  S-Adenosyl-L-methionine + Precorrin 1 <=> S-Adenosyl-homocysteine + Precorrin 2 (rxn05006)

Class: Experimental Subsystems